2-(9Z-octadecenoyl)-sn-glycero-3-phosphoethanolamine (cpd40684) in ModelSEED biochemistry

formula C23H46NO7P, charge 0; SMILES CCCCCCCC/C=C\CCCCCCCC(=O)O[C@H](CO)COP(=O)([O-])OCC[NH3+]; InChIKey NOVZJYYJYIFXJC-MZMPXXGTSA-N

Synonyms: 2-azaniumylethyl (2R)-3-hydroxy-2-[(9Z)-octadec-9-enoyloxy]propyl phosphate; 2-oleoyl-sn-glycero-3-phosphoethanolamine; 2-oleoyllysophosphatidylethanolamine zwitterion; LPE[0:0/18:1(omega-9)] zwitterion

MetaCyc CPD0-2174; ChEBI 76088

Formed in:
- 1-Hexadecanoyl-2-(9Z-octadecenoyl)-sn-glycero-3-phosphoethanolamine + N-(acetyl)-sphing-4-enine <=> 1-hexadecanoyl-N-(acetyl)-sphing-4-enine + 2-(9Z-octadecenoyl)-sn-glycero-3-phosphoethanolamine (rxn50887)
- H2O + 1-Hexadecanoyl-2-(9Z-octadecenoyl)-sn-glycero-3-phosphoethanolamine => H+ + Palmitate + 2-(9Z-octadecenoyl)-sn-glycero-3-phosphoethanolamine (rxn52030)
- 2 1,2-(9Z-octadecenoyl)-sn-glycero-3-phosphoethanolamine <=> H+ + 2-(9Z-octadecenoyl)-sn-glycero-3-phosphoethanolamine + N,1,2-tri-(9Z-octadecenoyl)-sn-glycero-3-phosphoethanolamine (rxn53857)
Consumed in:
- strcoa + 2-(9Z-octadecenoyl)-sn-glycero-3-phosphoethanolamine <=> CoA + 1-18:0-2-18:1-phosphatidylethanolamine (rxn56951)
- Palmitoyl-CoA + 2-(9Z-octadecenoyl)-sn-glycero-3-phosphoethanolamine <=> CoA + 1-Hexadecanoyl-2-(9Z-octadecenoyl)-sn-glycero-3-phosphoethanolamine (rxn56954)